# Cryohydrocytosis
KEGG disease H02002
Category: Hematologic disease

Cryohydrocytosis (CHC) is an exceedingly rare condition which shows a mild stomatocytic haemolytic state with hyperbilirubinaemia. Red blood cells from patients with CHC have increased membrane permeability to sodium and potassium ions, which is particularly pronounced at 0 degrees Celsius.

Genes:
- (CHC) SLC4A1 (solute carrier family 4 member 1 (Diego blood group))
- (SDCHCN) SLC2A1 (solute carrier family 2 member 1)

Pathways:
- Collecting duct acid secretion (hsa04966)

Parent group:
- Hereditary stomatocytosis

Subgroups:
- Stomatin-deficient cryohydrocytosis with neurologic defects (SDCHCN)

Classification:
- Human diseases in ICD-11 classification > 03 Diseases of the blood or blood-forming organs > Anaemias or other erythrocyte disorders > Haemolytic anaemias > Congenital haemolytic anaemia > 3A10  Hereditary haemolytic anaemia

Cross-references:
- ICD-11: 3A10.Y
- MeSH: C535827 C563840
- OMIM: 185020 608885

References:
- MILLER G et al. A NEW CONGENITAL HEMOLYTIC ANEMIA WITH DEFORMED ERYTHROCYTES ("STOMATOCYTES") AND REMARKABLE SUSCEPTIBILITY OF ERYTHROCYTES TO COLD HEMOLYSIS IN VITRO. I. CLINICAL AND HEMATOLOGIC STUDIES. Pediatrics 35:906-15 (1965)
- Coles SE et al. Two British families with variants of the 'cryohydrocytosis' form of hereditary stomatocytosis. Br J Haematol 105:1055-65 (1999) doi:10.1046/j.1365-2141.1999.01444.x
- Bogdanova A et al. Cryohydrocytosis: increased activity of cation carriers in red cells from a patient with a band 3 mutation. Haematologica 95:189-98 (2010) doi:10.3324/haematol.2009.010215
- Bruce LJ et al. Monovalent cation leaks in human red cells caused by single amino-acid substitutions in the transport domain of the band 3 chloride-bicarbonate exchanger, AE1. Nat Genet 37:1258-63 (2005) PMID:16227998 [CHC]
- Flatt JF et al. Stomatin-deficient cryohydrocytosis results from mutations in SLC2A1: a novel form of GLUT1 deficiency syndrome. Blood 118:5267-77 (2011) PMID:21791420 [SDCHCN]
